Reaction: H2O + D-Fructose 1,6-bisphosphate <-> beta-D-Fructose 6-phosphate + Phosphate (SABIO-RK)
MetaNetX Reaction: MNXR147046
Rhea Reaction: 11065

Gallus gallus: fructose-bisphosphatase (EC 3.1.3.11), FBP1 (Q9I8D4). Source: Role of fructose 2,6-bisphosphate in the regulation of glycolysis and gluconeogenesis in chicken liver (PMID 6312891).
  D-Fructose 1,6-bisphosphate + H2O => beta-D-Fructose 6-phosphate + Phosphate; tissue hepatocyte; inhibited by D-Fructose 2,6-bisphosphate; pH 7.4, 30 °C; specific enz. activity 2e-05 katal g^-1, concentration(D-Fructose 2,6-bisphosphate) 0 to 2.5e-06 M, Ki(D-Fructose 2,6-bisphosphate) 1.7e-07 M, concentration(D-Fructose 1,6-bisphosphate) 1e-05 M
Oryctolagus cuniculus: fructose-bisphosphatase (EC 3.1.3.11).
  H2O + D-Fructose 1,6-bisphosphate => beta-D-Fructose 6-phosphate + Phosphate; rate law Michaelis-Menten; pH 9.4; Km(D-Fructose 1,6-bisphosphate) 4e-06 ± 5e-07 M
Oryctolagus cuniculus: fructose-bisphosphatase (EC 3.1.3.11), FBP1 (P00637). Source: Properties of the phosphonomethyl isosteres of two phosphate ester glycolytic intermediates (PMID 4377104).
  H2O + D-Fructose 1,6-bisphosphate => Phosphate + beta-D-Fructose 6-phosphate; tissue liver; inhibited by [(2R,3S,4S,5R)-3,4,5-trihydroxy-5-(phosphonohydroxymethyl)oxolan-2-yl]methyl phosphate; rate law Competitive inhibition; pH 9.4; concentration(D-Fructose 1,6-bisphosphate) 0 to 4e-05 M, concentration([(2R,3S,4S,5R)-3,4,5-trihydroxy-5-(phosphonohydroxymethyl)oxolan-2-yl]methyl phosphate) 0 to 0.0005 M, Ki([(2R,3S,4S,5R)-3,4,5-trihydroxy-5-(phosphonohydroxymethyl)oxolan-2-yl]methyl phosphate) 7e-05 ± 5e-06 M
Rattus norvegicus: fructose-bisphosphatase (EC 3.1.3.11), Fbp1 (P19112). Source: Role of fructose 2,6-bisphosphate in the regulation of glycolysis and gluconeogenesis in chicken liver (PMID 6312891).
  H2O + D-Fructose 1,6-bisphosphate => Phosphate + beta-D-Fructose 6-phosphate; tissue hepatocyte; inhibited by D-Fructose 2,6-bisphosphate; pH 7.4, 30 °C; Ki(D-Fructose 2,6-bisphosphate) 1.5e-06 M, concentration(D-Fructose 2,6-bisphosphate) 0 to 2.5e-06 M, specific enz. activity 1.667e-05 katal g^-1, concentration(D-Fructose 1,6-bisphosphate) 1e-05 M